Reaction: S-adenosyl-L-methionine:tRNA adenine N6-methyltransferase
KEGG reaction R00599
Also called: S-adenosyl-L-methionine:tRNA (adenine-N6-)-methyltransferase

Equation:
S-Adenosyl-L-methionine + tRNA adenine <=> S-Adenosyl-L-homocysteine + tRNA containing N6-methyladenine

Compounds:
- S-Adenosyl-L-methionine (C00019, C15H22N6O5S)
- S-Adenosyl-L-homocysteine (C00021, C14H20N6O5S)
- tRNA containing N6-methyladenine (C04159, C11H16N5O7P(C5H8O6PR)n(C5H8O6PR)n)
- tRNA adenine (C17324, C10H14N5O7P(C5H8O6PR)n(C5H8O6PR)n)

Substrate-product pairs:
- S-Adenosyl-L-methionine / S-Adenosyl-L-homocysteine (RC00003)
- tRNA containing N6-methyladenine / tRNA adenine (RC00335)

Enzymes:
- Deleted entry (EC 2.1.1.55)

Cross-references:
- RHEA: 16788
